hsa-miR-556-3p
Homo sapiens, miRTarBase

Content: experimentally tested microRNA to target interactions; genes are those of the organism named

Weak evidence from HITS-CLIP, PMID 19536157 (2):
RNF187 SAMD4A

Weak evidence from HITS-CLIP, PMID 23313552 (2):
SPTY2D1 CDK1

Weak evidence from HITS-CLIP, PMID 23824327 (13):
- PRRC2A (proline rich coiled-coil 2A)
- TRMT9B (tRNA methyltransferase 9B (putative))
- TM4SF5 (transmembrane 4 L six family member 5)
- TMX2 (thioredoxin related transmembrane protein 2)
- SALL3 (spalt like transcription factor 3)
- XTBD1 (XRN2 binding domain containing 1)
- COPS8 (COP9 signalosome subunit 8)
- ARID3A (AT-rich interaction domain 3A)
- BRS3 (bombesin receptor subtype 3)
- TRIM13 (tripartite motif containing 13)
- KLF13 (KLF transcription factor 13)
- NUAK1 (NUAK family kinase 1)
- KLHL14 (kelch like family member 14)

Weak evidence from HITS-CLIP, PMID 27418678 (1):
PAG1

Weak evidence from PAR-CLIP, PMID 20371350 (6):
PNRC2, AOC3, DCAF7, LBR, PHAX, SETD5

Weak evidence from PAR-CLIP, PMID 21572407 (8):
ARSK, DSG2, KRABD4, MRPL35, SRSF11, TWF1, UBXN2A, ZIC5

Weak evidence from PAR-CLIP, PMID 22012620 (5):
ALAD, ETNK1, GOLIM4, KCNJ8, MYCN

Weak evidence from PAR-CLIP, PMID 22100165 (2):
MIDN, ZNF562

Weak evidence from PAR-CLIP, PMID 23446348 (4):
ANKRD62, CCNE2, NR2C2, RPS23

Weak evidence from PAR-CLIP, PMID 23592263 (7):
- RIMOC1 (RAB7A interacting MON1-CCZ1 complex subunit 1)
- G3BP2 (G3BP stress granule assembly factor 2)
- S100A11 (S100 calcium binding protein A11)
- BZW1 (basic leucine zipper and W2 domains 1)
- USP6NL (USP6 N-terminal like)
- DCAF15 (DDB1 and CUL4 associated factor 15)
- BRWD3 (bromodomain and WD repeat domain containing 3)

Weak evidence from PAR-CLIP, PMID 26701625 (2):
ARPC1B, CLDND1

Weak evidence from PAR-CLIP, PMID 27292025 (2):
- UTRN (utrophin)
- SNAPC1 (small nuclear RNA activating complex polypeptide 1)
